1-(11Z)-octadecenoyl,2-(11Z)-octadecenoyl-sn-glycerol 3-phosphate (cpd30429) in ModelSEED biochemistry

Formed in:
- 1-octadec-11-enoyl-sn-glycerol 3-phosphate + (11Z)-octadecenoyl-coa <=> CoA + 1-(11Z)-octadecenoyl,2-(11Z)-octadecenoyl-sn-glycerol 3-phosphate (rxn34860)
- ATP + 1,2-Diacyl-sn-glycerol (1,2-di-(11Z)-octadecenoyl, 18:1(11Z)/18:1(11Z)) <=> ADP + H+ + 1-(11Z)-octadecenoyl,2-(11Z)-octadecenoyl-sn-glycerol 3-phosphate (rxn34882)
Consumed in:
- H2O + 1-(11Z)-octadecenoyl,2-(11Z)-octadecenoyl-sn-glycerol 3-phosphate <=> Phosphate + 1,2-Diacyl-sn-glycerol (1,2-di-(11Z)-octadecenoyl, 18:1(11Z)/18:1(11Z)) (rxn35001)
- 1,2-Diacyl-sn-glycerol (1-hexadecanoyl,2-(11Z)-octadecenoyl, 16:0/18:1(11Z)) + 1-(11Z)-octadecenoyl,2-(11Z)-octadecenoyl-sn-glycerol 3-phosphate <=> 1-octadec-11-enoyl-sn-glycerol 3-phosphate + Triacylglycerol (16:0/18:1(11Z)/18:1(11Z)) (rxn35024)
- 1,2-Diacyl-sn-glycerol (1-hexadecanoyl,2-(9Z)-octadecenoyl, 16:0/18:1(9Z)) + 1-(11Z)-octadecenoyl,2-(11Z)-octadecenoyl-sn-glycerol 3-phosphate <=> 1-octadec-11-enoyl-sn-glycerol 3-phosphate + Triacylglycerol (16:0/18:1(9Z)/18:1(11Z)) (rxn35033)
- 1,2-Diacyl-sn-glycerol (1-octadecanoyl,2-(9Z)-octadecenoyl, 18:0/18:1(9Z)) + 1-(11Z)-octadecenoyl,2-(11Z)-octadecenoyl-sn-glycerol 3-phosphate <=> 1-octadec-11-enoyl-sn-glycerol 3-phosphate + Triacylglycerol (18:0/18:1(9Z)/18:1(11Z)) (rxn35042)
- 1,2-Diacyl-sn-glycerol (1,2-di-(11Z)-octadecenoyl, 18:1(11Z)/18:1(11Z)) + 1-(11Z)-octadecenoyl,2-(11Z)-octadecenoyl-sn-glycerol 3-phosphate <=> 1-octadec-11-enoyl-sn-glycerol 3-phosphate + Triacylglycerol (18:1(11Z)/18:1(11Z)/18:1(11Z)) (rxn35051)
- 1,2-Diacyl-sn-glycerol (1-(11Z)-octadecenoyl,2-(9Z)-octadecenoyl, 18:1(11Z)/18:1(9Z)) + 1-(11Z)-octadecenoyl,2-(11Z)-octadecenoyl-sn-glycerol 3-phosphate <=> 1-octadec-11-enoyl-sn-glycerol 3-phosphate + Triacylglycerol (18:1(11Z)/18:1(9Z)/18:1(11Z)) (rxn35060)
- 1,2-Diacyl-sn-glycerol (1-(9Z)-octadecenoyl,2-(11Z)-octadecenoyl, 18:1(9Z)/18:1(11Z)) + 1-(11Z)-octadecenoyl,2-(11Z)-octadecenoyl-sn-glycerol 3-phosphate <=> 1-octadec-11-enoyl-sn-glycerol 3-phosphate + Triacylglycerol (18:1(9Z)/18:1(11Z)/18:1(11Z)) (rxn35069)
- 1,2-Diacyl-sn-glycerol (1,2-di-(9Z)-octadecenoyl, 18:1(9Z)/18:1(9Z)) + 1-(11Z)-octadecenoyl,2-(11Z)-octadecenoyl-sn-glycerol 3-phosphate <=> 1-octadec-11-enoyl-sn-glycerol 3-phosphate + Triacylglycerol (18:1(9Z)/18:1(9Z)/18:1(11Z)) (rxn35078)